GR/HDAC2/synaptic complexes in hippocampal CA1 mediate the antidepressant effects of magnolol
GR/HDAC2/synaptic complexes in hippocampal CA1 mediate the antidepressant effects of magnolol. Yu-Qian Jiang, et al. Biomed J. 2026 Jun;49(3). PMC13226807, F8

Proposed mechanism underlying the antidepressant-like effects of magnolol through regulation of the GR-HDAC2-Neuroligin-1 pathway
